Enzyme: 3-dehydroshikimate dehydratase
EC 4.2.1.118
Class: Lyases > Carbon-oxygen lyases > Hydro-lyases
Systematic name: 3-dehydroshikimate hydro-lyase

[Reaction]
3-dehydro-shikimate = 3,4-dihydroxybenzoate + H2O

[Reactions in KEGG]
3-Dehydroshikimate <=> 3,4-Dihydroxybenzoate + H2O (R01627)

[Substrates]
3-dehydro-shikimate

[Products]
3,4-dihydroxybenzoate; H2O

[Pathways]
Phenylalanine, tyrosine and tryptophan biosynthesis (map00400)
Biosynthesis of siderophore group nonribosomal peptides (map01053)
Metabolic pathways (map01100)
Biosynthesis of secondary metabolites (map01110)

[Comment]
Catalyses an early step in the biosynthesis of petrobactin, a siderophore produced by many bacteria, including the human pathogen Bacillus anthracis. Requires divalent ions, with a preference for Mn2+.

[Orthologs]
3-dehydroshikimate dehydratase (quiC, K09483)
3-dehydroshikimate dehydratase (asbF, K15652)
3-dehydroshikimate dehydratase (quiC1, QA-4, K26400)

[History]
EC 4.2.1.118 created 2009

[References]
Fox DT et al. The missing link in petrobactin biosynthesis: asbF encodes a (-)-3-dehydroshikimate dehydratase. Biochemistry 47:12251-3 (2008) PMID:18975921
Pfleger BF et al. Structural and functional analysis of AsbF: origin of the stealth 3,4-dihydroxybenzoic acid subunit for petrobactin biosynthesis. Proc Natl Acad Sci U S A 105:17133-8 (2008) PMID:18955706
